Regulon: ModE regulon
Species: Pseudomonas fluorescens Pf-5
Database: RegPrecise 3
Biological process: Molybdenum homeostasis
Effector: Molybdate
Regulator family: ModE
Regulator locus tag: PFL_5695
Regulog: ModE - Pseudomonadaceae
Regulator type: Transcription factor
Regulation mode: repressor (activator)
Size: 3 genes in 1 operons
Method: comparative genomics reconstruction; positions are relative to the first gene's start codon

Regulated operons:
Operon modA-modB-modC
  Site: CGCTATATATTCCGCTATATAGCG at -101 (score 6.4)
  modA (PFL_3412): Molybdate ABC transporter, substrate-binding protein
  modB (PFL_3413): Molybdate ABC transporter, permease protein
  modC (PFL_3414): Molybdate ABC transporter, ATP-binding protein
